MNXR201491: reaction in the MetaNetX namespace

Reaction: L-lysyl-[protein] (MNXM1091310) + 2''-O-octanoyl-ADP-D-ribose (MNXM1376782) + nicotinamide (MNXM216) = N(6)-octanoyl-L-lysyl-[protein] (MNXM1091339) + NAD(+) (MNXM8) + H2O (WATER)
Not balanced or not checked.

The same reaction in each source database:
- Rhea 70635: N(6)-octanoyl-L-lysyl-[protein] + NAD(+) + H2O = 2''-O-octanoyl-ADP-D-ribose + nicotinamide + L-lysyl-[protein]
